Organism: Homo sapiens

Regulation collected from pathway and interaction resources:
E2F4 (Transcription factor E2F4) regulates transcription of [this gene product] [HTRIdb; PMID 17531812]

Intercellular roles and location: cell surface, plasma membrane, receptor, transmembrane

Target: OR10G7
Identifier: Q8NGN6
Protein name: Olfactory receptor 10G7